Pathway figure: A‐KG and tRNA deoxygenation in the cytosol and mitochondria
Paper: Metabolism Meets Translation: Dietary and Metabolic Influences on tRNA Modifications and Codon Biased Translation. Sherif Rashad, et al. Wiley Interdiscip Rev RNA. 2025 Mar 21;16(2). PMC11928779, F8
Text mining of the figure suggests these Homo sapiens genes: NSUN2, NSUN3, ALKBH1, FTSJ1

Caption: α‐KG and tRNA deoxygenation in the cytosol and mitochondria. (A) Modification synthesis pathway for hm5C and f5C using α‐KG as a substrate. Created in BioRender. https://BioRender.com/l86i366. (B, C) Codon decoding by f5Cm and f5C in the cytosol and mitochondria, respectively. Created in BioRender. https://BioRender.com/r61n681. (D) Bidirectional relationship between α‐KG and f5C. Created in BioRender. https://BioRender.com/m94h274
